peregrinol diphosphate + H2O = viteagnusin D + diphosphate
Rhea reaction RHEA:62180

Left side:
- peregrinol diphosphate [peregrinol diphosphate(3−)]: CHEBI:138232; formula C20H35O8P2, charge -3; SMILES C/C(=C\COP(=O)([O-])OP(=O)([O-])[O-])CC[C@@]1(O)[C@H](C)CC[C@H]2C(C)(C)CCC[C@@]21C
- H2O [water]: CHEBI:15377; formula H2O, charge 0; SMILES O
Right side:
- viteagnusin D: CHEBI:145543; formula C20H36O2, charge 0; SMILES C=CC(C)(O)CC[C@@]1(O)[C@H](C)CC[C@H]2C(C)(C)CCC[C@@]21C
- diphosphate [diphosphate(3−)]: CHEBI:33019; formula HO7P2, charge -3; SMILES O=P([O-])([O-])OP(=O)([O-])O
Reaction SMILES (left to right): [H][C@@]12CC[C@@H](C)[C@](O)(CC/C(C)=C/COP(=O)([O-])OP(=O)([O-])[O-])[C@@]1(C)CCCC2(C)C.[H]O[H]>>[H][C@@]12CC[C@@H](C)[C@](O)(CCC(C)(O)C=C)[C@@]1(C)CCCC2(C)C.O=P([O-])([O-])OP(=O)([O-])O
Status: approved, chemically balanced.
Gene Ontology function: GO:0062203 Viteagnusin D synthase activity

Enzymes curated in Swiss-Prot (1 proteins, 1 organisms):
- Vitex agnus-castus (Chaste tree): TPS2, Class I diterpene synthase 2, chloroplastic (A0A2K9RFZ2; physiological direction left-to-right; experimental; PMID:29315936)

Literature: PMID:29315936
